D-alanine---D-alanine ligase (EC 6.3.2.4): catalytic mechanism

D-alanine--D-alanine ligase (EC:6.3.2.4) is a bacterial enzyme involved in cell-wall biosynthesis. It participates in forming UDP-N-acetylmuramoyl pentapeptide, the peptidoglycan precursor.
Reference protein: D-alanine--D-alanine ligase B, ddlB (P07862) of Escherichia coli (strain K12)
Reaction: 2 D-alanine zwitterion (CHEBI:57416) + ATP(4-) (CHEBI:30616) => D-alanyl-D-alanine zwitterion (CHEBI:57822) + ADP(3-) (CHEBI:456216) + hydron (CHEBI:15378) + hydrogenphosphate (CHEBI:43474)

Mechanism proposal 1 (rating 3 of 3): This enzyme catalyses the transfer of a phosphate group from ATP to carboxyl oxygen of D-alanine, forming an intermediate, D-alanyl acylphosphate. Then the acyl group is transferred from D-alanyl acylphosphate to the amine group of the second D-alanine substrate, releasing inorganic phosphate.
Step 1. 
References: Recent advances in the formation of the bacterial peptidoglycan monomer unit. (PMID:11699883); Gain of D-alanyl-D-lactate or D-lactyl-D-alanine synthetase activities in three active-site mutants of the Escherichia coli D-alanyl-D-alanine ligase B. (PMID:8756703); D-alanine:D-alanine ligase: phosphonate and phosphinate intermediates with wild type and the Y216F mutant. (PMID:9054558); Crystal structure of the apo form of D-alanine: D-alanine ligase (Ddl) from Thermus caldophilus: a basis for the substrate-induced conformational changes. (PMID:16779845); Role of Arg301 in substrate orientation and catalysis in subsite 2 of D-alanine:D-alanine (D-lactate) ligase from Leuconostoc mesenteroides: a molecular docking study. (PMID:20167520); Kinetic mechanism and inhibition of Mycobacterium tuberculosis D-alanine:D-alanine ligase by the antibiotic D-cycloserine. (PMID:23286234); Structure of D-alanine-D-alanine ligase from Thermus thermophilus HB8: cumulative conformational change and enzyme-ligand interactions. (PMID:19770507)

Catalytic residues:
- Asn272 (Asn272 in PDB 2dln chain A, CATH 3.30.470.20): metal ligand
- Ser150 (Ser150 in PDB 2dln chain A, CATH 3.30.1490.20): electrostatic stabiliser
- Arg255 (Arg255 in PDB 2dln chain A, CATH 3.30.470.20): electrostatic stabiliser, steric locator
- Asp257 (Asp257 in PDB 2dln chain A, CATH 3.30.470.20): metal ligand
- Glu270 (Glu270 in PDB 2dln chain A, CATH 3.30.470.20): metal ligand
- Glu15 (Glu15 in PDB 2dln chain A, CATH 3.40.50.20): electrostatic stabiliser, steric locator
- Gly276 (Gly276 in PDB 2dln chain A, CATH 3.30.470.20), main-N: electrostatic stabiliser
- Tyr216 (Tyr216 in PDB 2dln chain A, CATH 3.30.470.20): activator
